methylmercuric chloride (part 1 of 2)
Mus musculus, Comparative Toxicogenomics Database, MeSH C004925

Methylmercuric chloride results in decreased expression of mRNA:
- Aktip, Aspm, Btrc, Cblc, Ccna2, Ccnb1, Ccnb2, Ccnd3, Ccne2, Cdc20, Cdc25b, Cdc25c, Cdca3, Cdk1, Cdkn2a, Cdkn2c, Cdkn3, Cenpp, Chek1, Gpx1, Gpx3, Gpx7, Gstk1, Gstm5, Hdac1, Idh1, Lnx1, Nqo2, Nuf2, Psmb8, Psmb9, Psme1, Sae1, Snca, Tnfaip8l1, Top2a, Ube2c, Ube2l6, Ube2t, Wee1 (PMID 20061341)
- Chrna2, Chrna6, Chrnb3, Chrng, Drd1, Drd2, Drd3, Fgf8, Gabra1, Gabra4, Gabrq, Gad1, Gad2, Galr3, Gdnf, Glra3, Map2, Nmur1, Npy4r, Ntsr1, Prokr1, Shh, Sstr3, Syp, Tacr2, Tacr3, Tgfb1, Th, Tubb3, Wnt1 (PMID 21385734)
- Birc5, Ccnt1, Cetn3, Cyb5r3, Ddx60, Dsg1a, Flg2, H3c8, Igf1, Insig1, Pttg1ip, Rin2, Slc22a12, Tbx6, Tjp3, Toe1, Tpcn2, Trpc1, Ttc4, Zfp292, Zkscan5 (PMID 19465457)
- Chrdl1, Cx3cl1, Cyfip2, Egr1, Lynx1, Ndfip1, Plxdc2, Plxnb3, Robo1, Sema5b, Slc6a7, Slit2, Smarca2, Snapin, Stx5a (PMID 29261810)
- Cs, Hes1, Hey1, Heyl, Myog, Ssbp1, Tfam, Thra (PMID 29104120)
- Bcl2, Mcl1, Mdm2, Nfe2l2, Nqo1 (PMID 23202902)
- Emx2, Hoxb4, Olig2 (PMID 22555245)
- Npy, Sod2, Ucp2 (PMID 33301842)
- Insr, Lep (PMID 29850906)
- Myf6, Myod1 (PMID 31706035)
- Ocln, Tjp1 (PMID 39921560)
- Slc15a1, Slc51b (PMID 31175882)
- Slc22a8, Slco4c1 (PMID 27720909)
- Mt2 (PMID 30103553)
- Txnrd1 (PMID 27456245)

Methylmercuric chloride results in increased expression of mRNA:
- Abl1, Akr1c18, Arg2, Arih2, Atf2, Atf3, Cat, Fos, Fosl1, Gadd45a, Gadd45b, Gclc, Gclm, Gsk3b, Gsr, Gss, Gsta2, Gsta3, Gsta4, Gsto1, Hspa1a, Ighm, Mafg, Mafk, Mapt, Mgst1, Mmp10, Mmp13, Nedd4l, Nqo1, Osgin1, Prdx1, Prkn, Serpinb2, Skp1, Smad3, Smad4, Smurf1, Sncaip, Sod1, Ube2e1, Ube2f, Ube2i, Ube2j1, Ube2k, Ube2w, Uchl1, Ufd1, Usp38 (PMID 20061341)
- Ccl11, Ccl12, Ccl17, Ccl2, Ccl3, Ccl4, Ccl5, Ccl7, Ccl9, Cxcl1, Cxcl10, Cxcl17, Cxcl2, Cxcl3, Cxcl5 (PMID 24213012)
- Adgrg5, Arc, Cd200r2, Lilra6, Nell2, Pigr, Rhox9, Slc30a10, Ttc3, Zfp558 (PMID 19465457)
- Abcc2, Abcc4, Havcr1, Lcn2, Slc47a2 (PMID 27720909)
- Atf4, Clpp, Hspa9, Hspd1, Lonp1 (PMID 37967789)
- Hoxb1, Nes, Nodal, Olig1 (PMID 22555245)
- Agrp, Ghsr, Pomc (PMID 29850906)
- Casp3, Casp7, Trp53 (PMID 23202902)
- Mt1, Mt2, Saa1 (PMID 21628964)
- Abcg2, Slc29a1 (PMID 31175882)
- Chrne, Galr2 (PMID 21385734)
- Cyp2a5, Hmox1 (PMID 20402460)
- Ddit3, Dnajb9 (PMID 30769081)
- Fcgr2b, Fcgr3 (PMID 31270303)
- Hsp90b1, Hspa5 (PMID 31330229)
- Mef2a (PMID 29104120)
- Osm (PMID 31878059)
- Stat3 (PMID 33338554)

Methylmercuric chloride affects the expression of mRNA:
- Alcam, Boc, Ccnb1ip1, Cdh1, Cripto, Dlc1, Dnmt3l, Efnb3, Epha2, Esrrb, Fezf2, Fgfr1, Gab1, Gjb5, Hes5, Irx5, Lhx2, Man2a1, Map2k1, Ndn, Nefl, Neurog2, Nr2f6, Nr4a2, Ntrk2, Ooep, Ovol2, Pax3, Pcsk9, Pou4f2, Prdm1, Rtn4rl2, Slitrk5, Stmn3, Tbx3, Tcf15, Tead4, Tsc1, Vasp, Wnt1 (PMID 21613230)
- Lepr, Pomc, Socs3 (PMID 33338554)
- H2-T23 (PMID 19465457)
- Pax6 (PMID 22555245)
- Txn1 (PMID 27456245)

Methylmercuric chloride results in increased expression of protein:
- Bax, Clpp, Cycs, Hspa9, Hspd1, Lonp1 (PMID 37967789)
- Atf4, Ddit3, Hsp90b1, Hspa5 (PMID 31330229)
- Dnmt1, Hdac3, Hdac6 (PMID 33454822)
- Apcs, Itih4 (PMID 24055825)
- Ptpn1, Sod2 (PMID 33338554)
- Cdkn1a (PMID 31706035)
- Ghsr (PMID 33301842)
- Ins1 (PMID 27178136)
- Slc2a1 (PMID 15649634)
- Sqstm1 (PMID 27667695)
- Syvn1 (PMID 33454823)

Methylmercuric chloride results in decreased expression of protein:
- Aif1, Bcl2, Rbfox3 (PMID 33338554)
- Foxo1, Hmox1, Sod2 (PMID 33301842)
- Gck, Slc2a2 (PMID 27178136)
- Bdnf (PMID 23954720)
- Casp12 (PMID 31330229)
- Myog (PMID 31706035)
- Tjp1 (PMID 39921560)
- Tubb3 (PMID 21385734)

Methylmercuric chloride results in increased phosphorylation of protein:
- Mapk1, Mapk3, Mapk8, Mapk9 (PMID 27667695)
- Acaca, Mtor (PMID 33301842)
- Eif2ak3, Eif2s1 (PMID 31330229)

Methylmercuric chloride results in increased expression of protein modified form:
- Casp3, Casp7, Casp9, Ern1, Parp1 (PMID 31330229)
- Map1lc3b (PMID 27667695)

Methylmercuric chloride results in decreased phosphorylation of protein:
- Akt1, Creb1 (PMID 33301842)
- Mapk1, Mapk3 (PMID 33338554)

Methylmercuric chloride results in increased cleavage of protein:
- Casp3, Map1lc3b (PMID 27667695)
- Atf6 (PMID 31330229)
- Cycs (PMID 37967789)

Methylmercuric chloride affects the expression of protein:
- Gfap, Rbfox3 (PMID 33301842)
- Glud1 (PMID 27178136)
- Socs3 (PMID 33338554)

Methylmercuric chloride results in increased activity of protein:
- Casp3, Casp9 (PMID 27178136)
- Gsr (PMID 23954720)

Methylmercuric chloride results in decreased activity of protein:
- Gpx1 (PMID 19770487)
- Sod2 (PMID 21781743)

Methylmercuric chloride results in increased secretion of protein:
- Il6 (PMID 21628964)

Methylmercuric chloride affects the phosphorylation of protein:
- Jak2 (PMID 33338554)

Methylmercuric chloride affects the localization of protein:
- Nfe2l2 (PMID 20402460)

Methylmercuric chloride affects the cleavage of protein:
- Rock1 (PMID 33338554)

Methylmercuric chloride results in increased expression of mRNA alternative form:
- Xbp1 (PMID 31330229)

Methylmercuric chloride results in increased expression of protein alternative form:
- Xbp1 (PMID 31330229)

Methylmercuric chloride results in increased splicing of mRNA:
- Xbp1 (PMID 33454823)

Interactions in context:
- [Cadmium Chloride co-treated with methylmercuric chloride] results in decreased expression of ACACA mRNA (PMID 27814245)
- AKT1 protein mutant form inhibits the reaction [methylmercuric chloride results in increased cleavage of ATF6 protein] (PMID 31330229)
- AKT1 protein mutant form inhibits the reaction [methylmercuric chloride results in increased expression of ATF4 protein] (PMID 31330229)
- AKT1 protein mutant form inhibits the reaction [methylmercuric chloride results in increased expression of CASP3 protein modified form] (PMID 31330229)
- AKT1 protein mutant form inhibits the reaction [methylmercuric chloride results in increased expression of CASP7 protein modified form] (PMID 31330229)
- AKT1 protein mutant form inhibits the reaction [methylmercuric chloride results in increased expression of ERN1 protein modified form] (PMID 31330229)
- AKT1 protein mutant form inhibits the reaction [methylmercuric chloride results in increased expression of PARP1 protein modified form] (PMID 31330229)
- AKT1 protein mutant form inhibits the reaction [methylmercuric chloride results in increased phosphorylation of EIF2AK3 protein] (PMID 31330229)
- AKT1 protein mutant form inhibits the reaction [methylmercuric chloride results in increased phosphorylation of EIF2S1 protein] (PMID 31330229)
- GHRL protein promotes the reaction [methylmercuric chloride results in decreased phosphorylation of AKT1 protein] (PMID 33301842)
- Acetylcysteine inhibits the reaction [methylmercuric chloride results in increased expression of ATF4 protein] (PMID 31330229)
- ATF4 protein promotes the reaction [methylmercuric chloride results in increased cleavage of CYCS protein] (PMID 37967789)
- ATF4 protein promotes the reaction [methylmercuric chloride results in increased expression of DDIT3 protein] (PMID 37967789)
- ATF4 protein promotes the reaction [methylmercuric chloride results in increased expression of HSPA9 protein] (PMID 37967789)
- ATF4 protein promotes the reaction [methylmercuric chloride results in increased expression of HSPD1 protein] (PMID 37967789)
- Acetylcysteine inhibits the reaction [methylmercuric chloride results in increased cleavage of ATF6 protein] (PMID 31330229)
- ATG5 affects the susceptibility to methylmercuric chloride (PMID 27667695)
- ATG5 promotes the reaction [methylmercuric chloride results in increased cleavage of CASP3 protein] (PMID 27667695)
- ATG5 promotes the reaction [methylmercuric chloride results in increased cleavage of MAP1LC3B protein] (PMID 27667695)
- ATG5 promotes the reaction [methylmercuric chloride results in increased expression of SQSTM1 protein] (PMID 27667695)
- LEP protein affects the reaction [methylmercuric chloride results in decreased expression of BCL2 protein] (PMID 33338554)
- diphenyldiselenide inhibits the reaction [methylmercuric chloride results in decreased expression of BDNF protein] (PMID 23954720)
- Acetylcysteine inhibits the reaction [methylmercuric chloride results in decreased expression of CASP12 protein] (PMID 31330229)
- DDIT3 protein promotes the reaction [methylmercuric chloride results in decreased expression of CASP12 protein] (PMID 31330229)
- HSP90B1 protein promotes the reaction [methylmercuric chloride results in decreased expression of CASP12 protein] (PMID 31330229)
- HSPA5 protein promotes the reaction [methylmercuric chloride results in decreased expression of CASP12 protein] (PMID 31330229)
- XBP1 protein promotes the reaction [methylmercuric chloride results in decreased expression of CASP12 protein] (PMID 31330229)
- Acetylcysteine inhibits the reaction [methylmercuric chloride results in increased expression of CASP3 protein modified form] (PMID 31330229)
- benzoylcarbonyl-aspartyl-glutamyl-valyl-aspartyl-fluoromethyl ketone inhibits the reaction [methylmercuric chloride results in increased activity of CASP3 protein] (PMID 31330229)
- DDIT3 protein promotes the reaction [methylmercuric chloride results in increased expression of CASP3 protein modified form] (PMID 31330229)
- HSP90B1 protein promotes the reaction [methylmercuric chloride results in increased expression of CASP3 protein modified form] (PMID 31330229)
- HSPA5 protein promotes the reaction [methylmercuric chloride results in increased expression of CASP3 protein modified form] (PMID 31330229)
- [[lead chloride results in increased abundance of Lead] which co-treated with methylmercuric chloride] results in increased expression of CASP3 protein (PMID 32179164)
- [methylmercuric chloride co-treated with [sodium arsenite results in increased abundance of Arsenic]] results in increased expression of CASP3 protein (PMID 32179164)
- XBP1 protein promotes the reaction [methylmercuric chloride results in increased expression of CASP3 protein modified form] (PMID 31330229)
- Acetylcysteine inhibits the reaction [methylmercuric chloride results in increased expression of CASP7 protein modified form] (PMID 31330229)
- DDIT3 protein promotes the reaction [methylmercuric chloride results in increased expression of CASP7 protein modified form] (PMID 31330229)
- HSP90B1 protein promotes the reaction [methylmercuric chloride results in increased expression of CASP7 protein modified form] (PMID 31330229)
- HSPA5 protein promotes the reaction [methylmercuric chloride results in increased expression of CASP7 protein modified form] (PMID 31330229)
- XBP1 protein promotes the reaction [methylmercuric chloride results in increased expression of CASP7 protein modified form] (PMID 31330229)
- Acetylcysteine inhibits the reaction [methylmercuric chloride results in increased expression of CASP9 protein modified form] (PMID 31330229)
- [[lead chloride results in increased abundance of Lead] which co-treated with methylmercuric chloride] results in increased expression of CAT protein (PMID 32179164)
- [methylmercuric chloride co-treated with [sodium arsenite results in increased abundance of Arsenic]] results in increased expression of CAT protein (PMID 32179164)
- MT3 protein affects the reaction [methylmercuric chloride results in increased expression of CCL12 mRNA] (PMID 30103553)
- [MT3 protein affects the susceptibility to methylmercuric chloride] which affects the expression of CCL3 mRNA (PMID 30103553)
- [Cadmium Chloride co-treated with methylmercuric chloride] results in increased expression of CD36 mRNA (PMID 27814245)
- methylmercuric chloride affects the reaction [ITPR3 protein affects the expression of CSF2 mRNA] (PMID 33166615)
- methylmercuric chloride affects the reaction [ITPR3 protein affects the expression of CSF2 protein] (PMID 33166615)
- MT3 protein affects the reaction [methylmercuric chloride results in increased expression of CXCL10 mRNA] (PMID 30103553)
- [MT3 protein affects the susceptibility to methylmercuric chloride] which affects the expression of CXCL10 mRNA (PMID 30103553)
- DDIT3 protein promotes the reaction [methylmercuric chloride results in increased cleavage of CYCS protein] (PMID 37967789)
- [Mercury co-treated with methylmercuric chloride] inhibits the reaction [Tetrachlorodibenzodioxin results in increased expression of CYP1A1 mRNA] (PMID 36245390)
- mesoporphyrin IX inhibits the reaction [methylmercuric chloride inhibits the reaction [Tetrachlorodibenzodioxin results in increased activity of CYP1A1 protein]] (PMID 36245390)
- methylmercuric chloride inhibits the reaction [Tetrachlorodibenzodioxin results in increased activity of CYP1A1 protein] (PMID 36245390)
- methylmercuric chloride inhibits the reaction [Tetrachlorodibenzodioxin results in increased expression of CYP1A1 mRNA] (PMID 36245390)
- [Mercury co-treated with methylmercuric chloride] inhibits the reaction [Tetrachlorodibenzodioxin results in increased expression of CYP1A2 mRNA] (PMID 36245390)
- methylmercuric chloride inhibits the reaction [Tetrachlorodibenzodioxin results in increased expression of CYP1A2 mRNA] (PMID 36245390)
- methylmercuric chloride promotes the reaction [Tetrachlorodibenzodioxin results in increased expression of CYP1A2 mRNA] (PMID 36245390)
- methylmercuric chloride promotes the reaction [Tetrachlorodibenzodioxin results in increased expression of CYP1A2 protein] (PMID 36245390)
- methylmercuric chloride inhibits the reaction [DAT protein results in increased uptake of 1-Methyl-4-phenylpyridinium] (PMID 21385734)
- Acetylcysteine inhibits the reaction [methylmercuric chloride results in increased expression of DDIT3 protein] (PMID 31330229)
- DDIT3 protein promotes the reaction [methylmercuric chloride results in increased expression of HSPA9 protein] (PMID 37967789)
- DDIT3 protein promotes the reaction [methylmercuric chloride results in increased expression of HSPD1 protein] (PMID 37967789)
- Docosahexaenoic Acids promotes the reaction [methylmercuric chloride results in increased expression of DDIT3 mRNA] (PMID 30769081)
- [Eicosapentaenoic Acid co-treated with methylmercuric chloride] results in increased expression of DDIT3 mRNA (PMID 30769081)
- Eicosapentaenoic Acid inhibits the reaction [Docosahexaenoic Acids promotes the reaction [methylmercuric chloride results in increased expression of DDIT3 mRNA]] (PMID 30769081)
- DMPK results in decreased susceptibility to methylmercuric chloride (PMID 9694217)
- Docosahexaenoic Acids promotes the reaction [methylmercuric chloride results in increased expression of DNAJB9 mRNA] (PMID 30769081)
- Eicosapentaenoic Acid inhibits the reaction [Docosahexaenoic Acids promotes the reaction [methylmercuric chloride results in increased expression of DNAJB9 mRNA]] (PMID 30769081)
- Eicosapentaenoic Acid promotes the reaction [methylmercuric chloride results in increased expression of DNAJB9 mRNA] (PMID 30769081)
- Acetylcysteine inhibits the reaction [methylmercuric chloride results in increased phosphorylation of EIF2AK3 protein] (PMID 31330229)
- Acetylcysteine inhibits the reaction [methylmercuric chloride results in increased phosphorylation of EIF2S1 protein] (PMID 31330229)
- Acetylcysteine inhibits the reaction [methylmercuric chloride results in increased expression of ERN1 protein modified form] (PMID 31330229)
- [Cadmium Chloride co-treated with methylmercuric chloride] results in decreased expression of FASN mRNA (PMID 27814245)
- [Cadmium Chloride co-treated with methylmercuric chloride] results in increased expression of G6PC1 mRNA (PMID 27814245)
- [GHRL protein co-treated with methylmercuric chloride] affects the expression of GFAP protein (PMID 33301842)
- [GHRL protein co-treated with methylmercuric chloride] affects the expression of UCP2 protein (PMID 33301842)
- [GHRL protein co-treated with methylmercuric chloride] results in decreased expression of HMOX1 protein (PMID 33301842)
- [GHRL protein co-treated with methylmercuric chloride] results in decreased expression of SOD2 protein (PMID 33301842)
- [GHRL protein co-treated with methylmercuric chloride] results in decreased expression of UCP2 mRNA (PMID 33301842)
- GHRL protein inhibits the reaction [methylmercuric chloride results in decreased expression of UCP2 mRNA] (PMID 33301842)
- GHRL protein inhibits the reaction [methylmercuric chloride results in increased phosphorylation of MTOR protein] (PMID 33301842)
- Probucol inhibits the reaction [methylmercuric chloride results in decreased activity of GPX1 protein] (PMID 19770487)
- Docosahexaenoic Acids promotes the reaction [methylmercuric chloride results in increased expression of HMOX1 mRNA] (PMID 30769081)
- Eicosapentaenoic Acid inhibits the reaction [Docosahexaenoic Acids promotes the reaction [methylmercuric chloride results in increased expression of HMOX1 mRNA]] (PMID 30769081)
- Eicosapentaenoic Acid promotes the reaction [methylmercuric chloride results in increased expression of HMOX1 mRNA] (PMID 30769081)
- LEP protein affects the reaction [methylmercuric chloride results in decreased expression of HMOX1 protein] (PMID 33338554)
- methylmercuric chloride promotes the reaction [Tetrachlorodibenzodioxin results in increased expression of HMOX1 protein] (PMID 36245390)
- Tetrachlorodibenzodioxin promotes the reaction [methylmercuric chloride results in increased expression of HMOX1 mRNA] (PMID 36245390)
- HOXB13 protein affects the reaction [methylmercuric chloride results in increased expression of OSM mRNA] (PMID 31878059)
- HOXB13 protein affects the susceptibility to methylmercuric chloride (PMID 31878059)
- Acetylcysteine inhibits the reaction [methylmercuric chloride results in increased expression of HSP90B1 protein] (PMID 31330229)
- Acetylcysteine inhibits the reaction [methylmercuric chloride results in increased expression of HSPA5 protein] (PMID 31330229)
- methylmercuric chloride affects the reaction [ITPR3 protein affects the expression of IL27 mRNA] (PMID 33166615)
- methylmercuric chloride affects the reaction [ITPR3 protein affects the expression of IL6 mRNA] (PMID 33166615)
- methylmercuric chloride affects the reaction [ITPR3 protein affects the expression of IL6 protein] (PMID 33166615)
- [Cadmium Chloride co-treated with methylmercuric chloride] results in increased expression of INS1 protein (PMID 27814245)
- [Cadmium Chloride co-treated with methylmercuric chloride] results in decreased expression of IRS1 mRNA (PMID 27814245)
- [Cadmium Chloride co-treated with methylmercuric chloride] results in increased phosphorylation of IRS1 protein (PMID 27814245, 30629257)
- ITPR3 protein affects the susceptibility to methylmercuric chloride (PMID 33166615)
- methylmercuric chloride affects the reaction [ITPR3 protein affects the expression of NOTCH1 mRNA] (PMID 33166615)
- methylmercuric chloride affects the reaction [ITPR3 protein affects the expression of RELA mRNA] (PMID 33166615)
- methylmercuric chloride affects the reaction [ITPR3 protein affects the expression of RELA protein] (PMID 33166615)
- [Cadmium Chloride co-treated with methylmercuric chloride] results in increased expression of LEP protein (PMID 27814245)
- LEP protein affects the reaction [methylmercuric chloride affects the expression of POMC mRNA] (PMID 33338554)
- LEP protein affects the reaction [methylmercuric chloride affects the expression of SOCS3 mRNA] (PMID 33338554)
- LEP protein affects the reaction [methylmercuric chloride results in decreased phosphorylation of MAPK1 protein] (PMID 33338554)
- LEP protein affects the reaction [methylmercuric chloride results in decreased phosphorylation of MAPK3 protein] (PMID 33338554)
- methylmercuric chloride promotes the reaction [LEP protein results in increased phosphorylation of STAT3 protein] (PMID 33338554)
- LTBR protein affects the susceptibility to methylmercuric chloride (PMID 31878059)
- U 0126 inhibits the reaction [methylmercuric chloride results in increased expression of MAP1LC3B protein modified form] (PMID 27667695)
- [[lead chloride results in increased abundance of Lead] which co-treated with methylmercuric chloride] results in increased expression of MT1 protein (PMID 32179164)
- [methylmercuric chloride co-treated with [sodium arsenite results in increased abundance of Arsenic]] results in increased expression of MT1 protein (PMID 32179164)
- MT3 protein affects the susceptibility to methylmercuric chloride (PMID 30103553)
- [[lead chloride results in increased abundance of Lead] which co-treated with methylmercuric chloride] results in decreased expression of NEDD4 protein (PMID 32179164)
- [methylmercuric chloride co-treated with [sodium arsenite results in increased abundance of Arsenic]] results in decreased expression of NEDD4 protein (PMID 32179164)
- [methylmercuric chloride co-treated with Dietary Fats] results in decreased expression of NFE2L2 mRNA (PMID 39921560)
- [methylmercuric chloride co-treated with Dietary Fats] results in decreased expression of OCLN mRNA (PMID 39921560)
- OSM protein affects the susceptibility to methylmercuric chloride (PMID 31878059)
- Acetylcysteine inhibits the reaction [methylmercuric chloride results in decreased expression of PARP1 protein] (PMID 31330229)
- [[lead chloride results in increased abundance of Lead] which co-treated with methylmercuric chloride] results in decreased expression of SEPTIN5 protein (PMID 32179164)
- [Cadmium Chloride co-treated with methylmercuric chloride] results in increased expression of SLC27A2 mRNA (PMID 27814245)
- [Cadmium Chloride co-treated with methylmercuric chloride] results in decreased expression of SLC2A4 mRNA (PMID 27814245)
- [[lead chloride results in increased abundance of Lead] which co-treated with methylmercuric chloride] results in increased expression of SNRNP70 protein (PMID 32179164)
- [[lead chloride results in increased abundance of Lead] which co-treated with methylmercuric chloride] results in increased expression of SP1 protein (PMID 32179164)
- [methylmercuric chloride co-treated with [sodium arsenite results in increased abundance of Arsenic]] results in increased expression of SP1 protein (PMID 32179164)
- benzyloxycarbonylleucyl-leucyl-leucine aldehyde affects the reaction [SQSTM1 protein affects the susceptibility to methylmercuric chloride] (PMID 37258240)
- Chloroquine affects the reaction [SQSTM1 protein affects the susceptibility to methylmercuric chloride] (PMID 37258240)
- [Docosahexaenoic Acids co-treated with methylmercuric chloride] results in increased expression of SQSTM1 mRNA (PMID 30769081)
- [Eicosapentaenoic Acid co-treated with methylmercuric chloride] results in increased expression of SQSTM1 mRNA (PMID 30769081)
- Eicosapentaenoic Acid inhibits the reaction [[Docosahexaenoic Acids co-treated with methylmercuric chloride] results in increased expression of SQSTM1 mRNA] (PMID 30769081)
